EC 2.5.1.26: alkylglycerone-phosphate synthase

Reaction catalysed:
- a long chain fatty alcohol + a 1-acylglycerone 3-phosphate = a 1-O-alkylglycerone 3-phosphate + a long-chain fatty acid + H(+)
Other names: alkyl-DHAP synthase; alkyldihydroxyacetonephosphate synthase
Comments:
- The ester-linked fatty acid of the substrate is cleaved and replaced by a long-chain alcohol in an ether linkage.
Class: Transferases (EC 2.-.-.-) > Transferring alkyl or aryl groups, other than methyl groups (EC 2.5.-.-) > Transferring alkyl or aryl groups, other than methyl groups (EC 2.5.1.-)
Rhea reactions: a long chain fatty alcohol + a 1-acylglycerone 3-phosphate = a 1-O-alkylglycerone 3-phosphate + a long-chain fatty acid + H(+) (RHEA:36171)
Cofactors recorded on its proteins: FAD (8)
Pathways recorded on its proteins:
- Glycerolipid metabolism; ether lipid biosynthesis (8)

Swiss-Prot proteins (8 in 8 organisms):
- Caenorhabditis elegans: ads-1 (O45218)
- Cavia porcellus (Guinea pig): AGPS (P97275)
- Dictyostelium discoideum (Social amoeba): eapA (O96759)
- Drosophila melanogaster (Fruit fly): Agps (Q9V778)
- Homo sapiens (Human): AGPS (O00116)
- Mus musculus (Mouse): Agps (Q8C0I1)
- Rattus norvegicus (Rat): Agps (Q9EQR2)
- Trypanosoma brucei brucei: O97157
